Nocardicin C (cpd17485) in ModelSEED biochemistry

formula C23H26N4O8, charge 0; SMILES [NH3+][C@H](CCOc1ccc([C@@H]([NH3+])C(=O)N[C@H]2CN([C@@H](C(=O)[O-])c3ccc(O)cc3)C2=O)cc1)C(=O)[O-]; InChIKey CWTCWGGPTVMMLT-FCGDIQPGSA-N

Synonyms: (2R)-2-amino-4-{4-[(R)-amino({[(3S)-1-[(R)-carboxy(4-hydroxyphenyl)methyl]-2-oxoazetidin-3-yl]; (2R)-2-azaniumyl-4-{4-[(1R)-1-azaniumyl-2-({(3S)-1-[(R)-carboxylato(4-hydroxyphenyl)methyl]-2-oxoazetidin-3-yl}amino)-2-oxoethyl]phenoxy}butanoate

KEGG C17351; MetaCyc CPD-9415; ChEBI 131948

Formed in:
- Isonocardicin C <=> Nocardicin C (rxn42535, EC 5.1.1.14)
Consumed in:
- 2 O2 + 3 H+ + Nocardicin C + 4 Reduced-ferredoxins <=> 3 H2O + Nocardicin A + 4 Oxidized-ferredoxins (rxn47464, EC 1.14.15.M5)
- O2 + H+ + Nocardicin C + 2 Reduced-ferredoxins <=> H2O + 2 Oxidized-ferredoxins + 2'-N-hydroxy-nocardicin c (rxn48566)